ANKRD40
Organism: Homo sapiens
Identifier: Q6AI12
Protein name: Ankyrin repeat domain-containing protein 40

Regulation collected from pathway and interaction resources:
- AR (Androgen receptor) regulates transcription of ANKRD40 [HTRIdb; PMID 20610535]
- FOXP3 (Forkhead box protein P3) regulates transcription of ANKRD40 [HTRIdb; PMID 20554955]
- Binding partners, no direction known: AHCY [HINT, InnateDB, IntAct; PMID 25910212, 33961781, 35271311, 25416956, 31515488]; PIN1 [HuRI, IntAct; PMID 25416956, 32296183]

Intercellular roles and location: intracellular